Regulator: Fatty acid
Type: stimulus
Organism: Homo sapiens
Identifier: SIGNOR-ST19

Targets:
1. Fatty acid (stimulus) up-regulates PPARG. PMID 29369787
2. Fatty acid (stimulus) up-regulates SIRT6. PMID 25815987